Relations of Homo sapiens FGF8 in Comparative Toxicogenomics Database, through Pathway Commons
Gene-to-gene relations here were derived automatically, often by joining two papers through a shared chemical. They need not mean that one gene acts on the other.

FGF8 catalyses a step that precedes the step catalysed by ABCC3 [PMID 35066093]; FLG [PMID 30245359]; FSHB [PMID 15781295, 18401014, 18635743, 21734263, 23254195, 25549949 and 2 more]; PAEP [PMID 17649829].
FGF8 changes the state of ACYP1 [PMID 27156127]; ADORA1 [PMID 19698761]; AGR2 [PMID 20531310]; AGT [PMID 19698761]; AHR [PMID 15026081, 16489025, 16675542, 20436506, 20631324, 22071320 and 2 more]; AICDA [PMID 19139166]; AKT1 [PMID 1374684, 1381348, 2466336, 2833705, 7543144, 7624799 and 116 more]; APP [PMID 12182891]; AR [PMID 12676605, 14565775, 14751673, 15597887, 15994348, 25349334 and 5 more]; ARF6 [PMID 27156127]; ARNT [PMID 16675542, 22071320, 22235307, 24299737]; ATP4A [PMID 27156127]; BECN1 [PMID 21034808]; BID [PMID 12574206, 16413991, 19095654, 31278978]; BLOC1S1 [PMID 29389661, 32088792]; BRCA1 [PMID 16417649, 16489025, 20631324]; BRD8 [PMID 29389661, 32088792]; BTRC [PMID 26990689]; C2CD3 [PMID 27156127]; CACNA1E [PMID 23197648]; CACNB3 [PMID 23197648]; CAD [PMID 16675542]; CAPN1 [PMID 24440569]; CARM1 [PMID 20360387]; CASP3 [PMID 15615701, 19095654, 19347870, 21732360, 24954032, 34318539 and 1 more].
FGF8 changes the state of CASP9 [PMID 33484789]; CATSPERE [PMID 27156127]; CBX3 [PMID 27156127]; CCDC158 [PMID 27156127]; CCDC47 [PMID 27156127]; CCL2 [PMID 10614622]; CCN5 [PMID 29389661]; CCND1 [PMID 9705214, 19838210]; CCNE1 [PMID 23624423]; CCNG2 [PMID 22596188]; CD58 [PMID 27156127]; CDC14A [PMID 27156127]; CDK2 [PMID 9705214]; CDK4 [PMID 9705214]; CDKN1A [PMID 9705214, 20696891, 23684557]; CEBPB [PMID 17395694]; CHD9 [PMID 29389661]; CHRNA3 [PMID 11711029]; CHRNA4 [PMID 11517245]; CHRNB2 [PMID 11517245]; CHRNB4 [PMID 11711029]; CNOT1 [PMID 29389661]; COG3 [PMID 27156127]; COMT [PMID 30684530]; CREBBP [PMID 16417649, 17872375, 19620290, 19698761, 24771768, 25088689 and 4 more].
FGF8 changes the state of CTNNB1 [PMID 26990689, 27156127]; CTSD [PMID 2278856, 7498097, 7909315, 8384872, 8385571, 17157789 and 2 more]; CXCL12 [PMID 20549624]; CXCL8 [PMID 16517565, 19401270]; CYC1 [PMID 27156127]; CYP1A1 [PMID 15026081, 15837795, 15964790, 16675542, 22235307, 32986415]; CYP1B1 [PMID 19563207, 22071320, 24299737]; CYP2A6 [PMID 17646279]; CYP2C9 [PMID 21768169]; CYP3A4 [PMID 9047321]; DEK [PMID 23071688]; DHRS9 [PMID 20404318]; DHX30 [PMID 29389661]; DNAJA3 [PMID 27156127]; DNAJB11 [PMID 27156127]; DNMT1 [PMID 20631324, 32986415]; DNMT3B [PMID 30684530]; DYSF [PMID 27156127]; E2F1 [PMID 28880708]; EDN1 [PMID 21795739]; EFHD2 [PMID 27156127]; EFR3A [PMID 27156127]; EGFR [PMID 31468104]; EIF2S1 [PMID 27156127]; ENAH [PMID 27156127].
FGF8 changes the state of EP300 [PMID 16489025, 23665804, 24771768, 25088689, 25725483, 27182052 and 3 more]; ESR1 [PMID 8858116, 9048584, 9168004, 9391166, 9439733, 9460653 and 200 more]; ESR2 [PMID 8650195, 9492041, 10619402, 10964929, 11014220, 11258963 and 59 more]; ESRRG [PMID 22935422]; EZH2 [PMID 25088689]; FAS [PMID 19139166]; FHL2 [PMID 15666801]; FLNC [PMID 27156127]; FLT1 [PMID 19828145]; FOS [PMID 17157789]; FOXM1 [PMID 20208560]; FOXO1 [PMID 21768169]; G6PC1 [PMID 21768169]; GH1 [PMID 15772906]; GIPC1 [PMID 27156127]; GLUD1 [PMID 27156127]; GNA12 [PMID 27156127]; GNAQ [PMID 23665804, 27156127, 29389661, 32088792]; GNB3 [PMID 1374684, 1381348, 2466336, 2833705, 7543144, 7567982 and 117 more]; GNRH1 [PMID 10566683]; GPC4 [PMID 27156127]; GPER1 [PMID 17088055, 21300668, 25616260, 28858478, 29790728]; GPS2 [PMID 19858209]; GREB1 [PMID 20068169, 20846786, 23019147, 23583297, 24299737, 25721606 and 1 more]; GSK3B [PMID 26990689].
FGF8 changes the state of GSN [PMID 29389661]; H1-3 [PMID 27156127]; H19 [PMID 17962382]; HDAC1 [PMID 16489025, 30684530]; HELZ2 [PMID 29389661, 32088792]; HNF4A [PMID 21768169]; HOXA10 [PMID 15236964, 15890768]; HOXB9 [PMID 27182052]; HOXC6 [PMID 25725483]; HR [PMID 29389661]; HSD11B1 [PMID 25526675]; HSD17B10 [PMID 27156127]; HSD17B2 [PMID 21972996]; HSDL2 [PMID 25526675]; HSF2 [PMID 17395694]; HSPA7 [PMID 27156127]; HSPB1 [PMID 11174852, 19698761]; HSPB8 [PMID 22071320, 31614463]; HSPH1 [PMID 31614463]; HTR1A [PMID 21990073]; IDH3A [PMID 27156127]; IGF1 [PMID 15809018, 17872375, 19920132]; IGF1R [PMID 16024245, 19815064, 23094148]; IGF2 [PMID 16037384]; IGFBP1 [PMID 20085912].
FGF8 changes the state of IGFBP2 [PMID 15809018]; IGFBP3 [PMID 15809018]; IL11 [PMID 20074812]; IL12A [PMID 20130130]; IL12B [PMID 20130130]; IL1B [PMID 16934544]; IL1RN [PMID 16934544]; IL6 [PMID 12538720, 15528032, 15983630, 17266178, 17532054, 19401270 and 3 more]; ILK [PMID 29389661, 32088792]; INF2 [PMID 27156127]; INHBA [PMID 17636213]; IRS1 [PMID 19435893]; ITGB3BP [PMID 29389661]; JMJD1C [PMID 29389661]; JPT2 [PMID 27156127]; JUN [PMID 17088408, 17395694]; JUND [PMID 23019147]; KARS1 [PMID 27156127]; KAT2B [PMID 24771768]; KAT5 [PMID 29389661, 32088792]; KHDRBS2 [PMID 27156127]; KLK3 [PMID 15950459]; KLRC1 [PMID 17962382]; KLRC3 [PMID 17395694]; KMT2B [PMID 29389661].
FGF8 changes the state of KMT2C [PMID 25088689, 25725483, 27182052]; KMT2D [PMID 25088689, 32088792]; KRT19 [PMID 20160136]; KRT28 [PMID 27156127]; KRT33B [PMID 27156127]; L1CAM-AS1 [PMID 27156127]; LCN2 [PMID 19698761]; LCOR [PMID 23665804, 29389661, 32088792]; LHB [PMID 909588, 3299987, 16614383, 17629525]; LHX4 [PMID 31614463]; LLGL2 [PMID 17962382]; LMNB2 [PMID 27156127]; LRRFIP1 [PMID 27156127]; MAGOH [PMID 27156127]; MAP4K3 [PMID 23019147]; MBD2 [PMID 20631324, 30684530]; MED1 [PMID 15650019, 29389661, 32088792]; MED25 [PMID 27273787]; MEN1 [PMID 29389661]; MGMT [PMID 29389661]; MIR34B [PMID 22113133]; MMP1 [PMID 17157789]; MMP2 [PMID 36142876]; MMP3 [PMID 16009159]; MMP7 [PMID 16009159].
FGF8 changes the state of MMP9 [PMID 20951759]; MT-ATP6 [PMID 21034808]; MTA1 [PMID 29389661]; MYC [PMID 17157789, 19698761, 23071688]; MYH10 [PMID 16901965]; N4BP3 [PMID 27156127]; NCOA1 [PMID 10964929, 15236964, 15650019, 16489025, 16819505, 17135255 and 11 more]; NCOA2 [PMID 10964929, 15084758, 17395694, 17872375, 19838210, 20404318 and 6 more]; NCOA3 [PMID 17157789, 17395694, 17872375, 17910454, 18997820, 19620290 and 9 more]; NCOA6 [PMID 23665804, 29389661, 32088792]; NCOR1 [PMID 17157789, 17872375, 19698761, 19858209, 20696891, 25725483 and 2 more]; NCOR2 [PMID 19698761]; NDUFS3 [PMID 27156127]; NELFB [PMID 23665804, 29389661, 32088792]; NEMF [PMID 27156127]; NFKB1 [PMID 10614622]; NFKBIB [PMID 29389661, 32088792]; NKD1 [PMID 17962382]; NMNAT1 [PMID 24771768]; NOTCH1 [PMID 19838210]; NR0B1 [PMID 29389661, 32088792]; NR0B2 [PMID 29389661, 32088792]; NR1I2 [PMID 15650019, 16054614, 21291553, 22223399]; NR1I3 [PMID 21768169]; NR3C1 [PMID 23183181].
FGF8 changes the state of NRBF2 [PMID 29389661]; NRIP1 [PMID 22071320, 23383871, 23665804, 29389661, 32088792]; NSD1 [PMID 29389661, 32088792]; NTPCR [PMID 27156127]; P2RX4 [PMID 27156127]; PABPN1 [PMID 27156127]; PAK6 [PMID 29389661, 32088792]; PAPSS1 [PMID 27156127]; PARP1 [PMID 21732360, 21990073]; PCK1 [PMID 21768169]; PDGFA [PMID 15866426]; PDGFB [PMID 15866426]; PDK3 [PMID 27156127]; PELP1 [PMID 23665804, 29389661, 32088792]; PGAM4 [PMID 27156127]; PGR [PMID 7414049, 8812239, 25752796]; PHB2 [PMID 18997820]; PIAS1 [PMID 15666801]; PLAT [PMID 3119194]; PLEKHG3 [PMID 27156127]; PNRC1 [PMID 29389661, 32088792]; PNRC2 [PMID 23665804]; POLR2A [PMID 25725483, 27182052]; POU5F1 [PMID 22132214, 27551335]; PPARA [PMID 29134746].
FGF8 changes the state of PPARGC1A [PMID 29389661, 32088792]; PPARGC1B [PMID 29389661]; PPRC1 [PMID 23665804, 29389661, 32088792]; PRAME [PMID 23665804, 29389661, 32088792]; PRKCE [PMID 31614463]; PRL [PMID 3141044, 9112368, 10652244, 12030773, 15811834, 15950373 and 11 more]; PROX1 [PMID 29389661, 32088792]; PSME3 [PMID 27156127]; PTGS2 [PMID 17872375]; PTHLH [PMID 9790998]; PTK2 [PMID 9860891, 11335189, 11583108, 11875334, 12387416, 12402979 and 50 more]; PUF60 [PMID 27156127]; RABEP1 [PMID 27156127]; RB1 [PMID 28880708]; RBBP7 [PMID 27156127]; RBL2 [PMID 29389661]; RCOR1 [PMID 24771768]; RELA [PMID 10614622, 24771768]; RFFL [PMID 27156127]; RORA [PMID 21359227]; SCAND1 [PMID 32088792]; SEMG1 [PMID 27156127]; SERPINB9 [PMID 14617632]; SF1 [PMID 27156127]; SHBG [PMID 15081833, 15556074, 25349334].
FGF8 changes the state of SHC1 [PMID 1374684, 1381348, 2466336, 2833705, 7543144, 7559490 and 132 more]; SIN3A [PMID 19620290]; SIRT1 [PMID 24771768]; SIRT2 [PMID 24771768]; SLC25A1 [PMID 27156127]; SLC30A9 [PMID 23665804, 29389661]; SMC4 [PMID 27156127]; SMPDL3B [PMID 27156127]; SMYD1 [PMID 27156127]; SNRPF [PMID 27156127]; SOCS3 [PMID 16055089]; SORBS1 [PMID 27156127]; SP1 [PMID 16675542, 17088408, 23733894]; SPAG1 [PMID 27156127]; SPATA13 [PMID 17962382]; SPTB [PMID 27156127]; SRA1 [PMID 34499926]; SRC [PMID 31468104]; SRPRB [PMID 27156127]; STUB1 [PMID 16037132]; SULT1E1 [PMID 23959441]; TFF1 [PMID 8168101, 14617632, 16972788, 17157789, 17872378, 19698761 and 9 more]; TFF2 [PMID 20696891]; TGFB1 [PMID 16403803]; TGFB1I1 [PMID 29389661].
FGF8 changes the state of THEM6 [PMID 27156127]; THRAP3 [PMID 27156127]; TMEM121B [PMID 17962382, 20404318]; TMEM205 [PMID 27156127]; TNF [PMID 15866426, 32328699]; TOMM70 [PMID 27156127]; TP53 [PMID 22113133]; TRAF6 [PMID 29625166]; TRERF1 [PMID 29389661]; TRIM2 [PMID 27156127]; TRIM24 [PMID 32088792]; TRIP4 [PMID 32088792]; TRRAP [PMID 23665804, 32088792]; TSC22D3 [PMID 23183181]; TSFM [PMID 27156127]; TSKU [PMID 22071320]; TTF1 [PMID 19698761]; TUBB2A [PMID 27156127]; TXNRD1 [PMID 23665804, 29389661, 32088792]; UBE2I [PMID 15666801]; UBE3A [PMID 23665804, 29389661]; VDR [PMID 17088408]; VEGFA [PMID 17289903, 18252963, 19828145, 30851587]; VIM [PMID 27156127]; WIPI1 [PMID 29389661, 32088792].
FGF8 changes the state of WWC1 [PMID 31614463]; XBP1 [PMID 20068169, 25721606]; ZNHIT3 [PMID 29389661, 32088792].
FGF8 controls expression of GFRA1 [PMID 17085092]; GLI1 [PMID 17085092]; NEFL [PMID 17085092]; NEFM [PMID 17085092]; NR4A2 [PMID 17085092]; NTRK1 [PMID 17085092]; NTRK2 [PMID 17085092]; NTRK3 [PMID 17085092]; PTCH1 [PMID 17085092]; RBFOX3 [PMID 17085092]; SYP [PMID 17085092]; TH [PMID 17085092].
FGF8 controls production of 17beta-estradiol.
FGF8 has its expression controlled by IL10 [PMID 16173061]; NOG [PMID 27188386].
FGF8 has its state changed by HPSE [PMID 15769253, 17121850].
FGF8 is affected by 2,3,7,8-tetrachlorodibenzodioxine [PMID 21296121]; 4,4'-sulfonyldiphenol [PMID 33476716]; CGP 52608 [PMID 28238834]; CHIR 99021 [PMID 31711903]; Resveratrol [PMID 23557933]; abacavir [PMID 31711903]; aflatoxin B1 [PMID 30157460]; all-trans-retinoic acid [PMID 12588859, 14527434, 14623956, 21934132, 31600526]; androgen [PMID 12404063]; aristolochic acid A [PMID 33212167]; benzo[a]pyrene [PMID 27901495]; bis(2-chloroethyl) sulfide; colforsin daropate hydrochloride [PMID 15193767]; dabigatran [PMID 31711903]; dolutegravir [PMID 34515794]; dorsomorphin [PMID 27188386]; entinostat [PMID 26272509, 27188386]; folic acid [PMID 21867686, 25629700]; glycolic acid [PMID 31711903]; heparan sulfate; methotrexate [PMID 17400583]; mono(2-ethylhexyl) phthalate [PMID 31711903]; p-chloromercuribenzoic acid [PMID 26272509]; panobinostat [PMID 26272509, 27188386]; phenylmercury acetate [PMID 26272509, 27188386].
FGF8 is affected by phenytoin [PMID 31711903]; thalidomide [PMID 30834740, 31711903]; thifluzamide [PMID 33512557]; trichostatin A [PMID 24935251, 26272509, 27188386]; triclosan [PMID 30510588]; valproic acid [PMID 22045034, 23179753, 24935251, 25979313, 26072468, 26272509 and 4 more].
FGF8 is in a complex with RORA.